Pathway: L-methionine biosynthesis via salvage pathway
Organism: Trichoplax adhaerens (Trichoplax reptans)

Class: Amino-acid biosynthesis

Sub-pathway: L-methionine from S-methyl-5-thio-alpha-D-ribose 1-phosphate
Step 1 of 6: Methylthioribose-1-phosphate isomerase, gene TRIADDRAFT_19292, UniProt B3RLE6, EC 5.3.1.23
  5-(methylsulfanyl)-alpha-D-ribose 1-phosphate = 5-(methylsulfanyl)-D-ribulose 1-phosphate [RHEA:19989]
  Location: Cytoplasm. Nucleus
  Evidence for the pathway: by sequence model
Step 2 of 6: Probable methylthioribulose-1-phosphate dehydratase, gene TRIADDRAFT_64275, UniProt B3S866, EC 4.2.1.109
  5-(methylsulfanyl)-D-ribulose 1-phosphate = 5-methylsulfanyl-2,3-dioxopentyl phosphate + H2O [RHEA:15549]
  Cofactors: Zn(2+)
  Location: Cytoplasm
  Function: Catalyzes the dehydration of methylthioribulose-1-phosphate (MTRu-1-P) into 2,3-diketo-5-methylthiopentyl-1-phosphate (DK-MTP-1-P).
  Evidence for the pathway: by sequence model
